MetaCyc pathway: canavanine degradation

2 reactions in ModelSEED biochemistry, ordered through shared intermediates.

1. rxn23849 | RXN-34.c | H2O + Canavanine => H+ + Urea + Canaline | EC 3.5.3.1
2. rxn23855 | RXN-35.c | NADPH + 2 H+ + Canaline => NADP + NH3 + L-Homoserine | EC 1.6.6.-

Classes: Nitrogen Containing Secondary Compound Degradation; Secondary Metabolite Degradation; Degradation/Utilization/Assimilation